Organism: Homo sapiens (Human)

Member: Hyaluronan synthase 1, gene HAS1, UniProt Q92839, EC 2.4.1.212
  [hyaluronan](n) + UDP-N-acetyl-alpha-D-glucosamine = N-acetyl-beta-D-glucosaminyl-(1->4)-[hyaluronan](n) + UDP + H(+) [RHEA:20465]
  N-acetyl-beta-D-glucosaminyl-(1->4)-[hyaluronan](n) + UDP-alpha-D-glucuronate = [hyaluronan](n+1) + UDP + H(+) [RHEA:12528]
  Cofactors: Mg(2+)
  Location: Membrane; Multi-pass membrane protein
  Evidence for the pathway: by similarity
Member: Hyaluronan synthase 2, gene HAS2, UniProt Q92819, EC 2.4.1.212
  [hyaluronan](n) + UDP-N-acetyl-alpha-D-glucosamine => N-acetyl-beta-D-glucosaminyl-(1->4)-[hyaluronan](n) + UDP + H(+) [RHEA:20465] PMID:20507985, PMID:21228273, PMID:23303191, PMID:32993960, PMID:22887999, PMID:30394292
  N-acetyl-beta-D-glucosaminyl-(1->4)-[hyaluronan](n) + UDP-alpha-D-glucuronate => [hyaluronan](n+1) + UDP + H(+) [RHEA:12528] PMID:20507985, PMID:21228273, PMID:23303191, PMID:32993960, PMID:22887999, PMID:30394292
  Cofactors: Mg(2+)
  Regulation: Regulated by several post-translational modifications such as ubiquitination/deubiquitination, phosphorylation and O-GlcNAcylation (PubMed:20507985, PubMed:21228273, PubMed:22887999, PubMed:28604766, PubMed:30394292, PubMed:32993960). The enzymatic activity depends on the availability of UDP-GlcUA and UDP-GlcNAc (PubMed:22887999, PubMed:23303191).
  Location: Cell membrane; Multi-pass membrane protein. Endoplasmic reticulum membrane; Multi-pass membrane protein. Vesicle. Golgi apparatus membrane; Multi-pass membrane protein. Lysosome
  Evidence for the pathway: experimental (PMID:20507985)
Member: Hyaluronan synthase 3, gene HAS3, UniProt O00219, EC 2.4.1.212
  [hyaluronan](n) + UDP-N-acetyl-alpha-D-glucosamine => N-acetyl-beta-D-glucosaminyl-(1->4)-[hyaluronan](n) + UDP + H(+) [RHEA:20465] PMID:23303191, PMID:25795779, PMID:26883802
  N-acetyl-beta-D-glucosaminyl-(1->4)-[hyaluronan](n) + UDP-alpha-D-glucuronate => [hyaluronan](n+1) + UDP + H(+) [RHEA:12528] PMID:23303191, PMID:25795779, PMID:26883802
  Cofactors: Mg(2+)
  Regulation: The enzymatic activity depends on the availability of cytosolic levels of UDP-GlcUA and UDP-GlcNAc.
  Location: Cell membrane; Multi-pass membrane protein. Golgi apparatus membrane; Multi-pass membrane protein. Golgi apparatus, trans-Golgi network membrane; Multi-pass membrane protein. Early endosome
  Evidence for the pathway: experimental (PMID:23303191)

Pathway: hyaluronan biosynthesis (glycan biosynthesis) in Homo sapiens (Human).
